Organism: Arabidopsis thaliana
EC: 2.5.1.18; 5.2.1.-

## Function
Acts a maleylacetone isomerase. Also catalyzes the glutathione-dependent dehalogenation of dichloroacetic acid to glyoxylic acid. In vitro, possesses glutathione peroxidase activity toward cumene hydroperoxide and linoleic acid-13-hydroperoxide.

## Reactions catalysed
Maleylacetoacetic acid => 4-Fumarylacetoacetic acid

Enzyme or complex: Glutathione S-transferase Z1 (GSTZ1, UniProt Q9ZVQ3)